Magnolin mitigates CXCL10‐induced skin ageing
Magnolin Mitigates Skin Ageing Through the CXCL10/p38 Signalling Pathway. Cheng Wang, et al. J Cell Mol Med. 2025 May;29(10). PMC12086986, F7

Magnolin mitigates CXCL10‐induced skin ageing. The skin can undergo chronic inflammation due to external factors such as exposure to sunlight, environmental pollution and psychological stress. During this process, CXCL10 plays a significant role in promoting skin fibroblast senescence and MMP‐induced ECM degradation through CXCR3, ultimately leading to skin ageing. Magnolin can mitigate this process through the inhibition of the CXCL10/p38 signalling pathway

Possible Homo sapiens genes, matched automatically to the figure's text: GAL, AIR, CXCL10, CXCR3
